MNXR116984: heteroxanthine demethylase (NADH)

Reaction: formaldehyde (MNXM1364673) + NAD(P) (MNXM137) + xanthine (MNXM174) + H2O (WATER) = NAD(P)H (MNXM162231) + 7-methylxanthine (MNXM628) + O2 (MNXM735438)
Not balanced or not checked.
Compounds:
- formaldehyde (MNXM1364673; chebi:16842), CH2O, charge 0, SMILES [H]C([H])=O
- NAD(P) (MNXM137; metacycM:NAD-P-OR-NOP), C21H25N7O14P2*, charge -1, SMILES [*]O[C@@H]1[C@H](O)[C@@H](COP(=O)([O-])OP(=O)([O-])OC[C@H]2O[C@@H]([N+]3=CC=CC(C(N)=O)=C3)[C@H](O)[C@@H]2O)O[C@H]1N1C=NC2=C(N)N=CN=C21
- xanthine (MNXM174; chebi:17712), C5H4N4O2, charge 0, SMILES O=C1NC(=O)C2=C(NC=N2)N1
- H2O (WATER; mnx:WATER), H2O, charge 0, SMILES [H]O[H]
- NAD(P)H (MNXM162231; metacycM:NADH-P-OR-NOP), C21H26N7O14P2*, charge -2, SMILES [*]O[C@@H]1[C@H](O)[C@@H](COP(=O)([O-])OP(=O)([O-])OC[C@H]2O[C@@H](N3C=CCC(C(N)=O)=C3)[C@H](O)[C@@H]2O)O[C@H]1N1C=NC2=C1N=CN=C2N
- 7-methylxanthine (MNXM628; chebi:48991), C6H6N4O2, charge 0, SMILES CN1C=NC2=C1C(=O)NC(=O)N2
- O2 (MNXM735438; chebi:15379), O2, charge 0, SMILES O=O
EC numbers: 1.14.13.128 (7-methylxanthine demethylase)

The same reaction in each source database:
- MetaCyc RXN-11518: 7-methylxanthine + NAD(P)H + dioxygen + H+ => xanthine + NAD(P)+ + formaldehyde + H2O
- ModelSEED rxn21901 (heteroxanthine demethylase (NADH); 7-methylxanthine demethylase; 7-methylxanthine:oxygen oxidoreductase (demethylating); RXN-11518.c; heteroxanthine demethylase (NADPH)): O2 + H+ + 7-Methylxanthine + NADH-P-OR-NOP = H2O + Formaldehyde + XAN + NAD-P-OR-NOP
